Organism: Homo sapiens
Modification: phosphorylation

Substrates and sites (the sources may list a subunit or partner of the modifying enzyme):
AKT1: Thr308 [PhosphoSite, SIGNOR; PMID 30688659]
BCL2: Thr69 [HPRD, PhosphoSite, phosphoELM]; Ser70 [HPRD, PhosphoSite, phosphoELM]; Ser87 [HPRD, PhosphoSite, phosphoELM]
CCNB1: Ser126 [HPRD, PhosphoSite, phosphoELM]; Ser128 [HPRD, PhosphoSite, phosphoELM]
CDKN1A: Thr57 [HPRD, PhosphoSite, phosphoELM]; Ser130 [HPRD, PhosphoSite, phosphoELM]
CEBPB: Thr235 [HPRD, PhosphoSite, phosphoELM]
CEBPE: Thr74 [PhosphoSite, phosphoELM]
ESR1: Ser118 [HPRD, PhosphoSite, phosphoELM]; Thr311 [HPRD, PhosphoSite, phosphoELM]
ETS1: Thr82 [HPRD, PhosphoSite, phosphoELM]
FOS: Ser374 [HPRD, PhosphoSite, phosphoELM]
GRK2: Ser670 [HPRD, PhosphoSite, phosphoELM]
H3C3: Ser29 [HPRD, phosphoELM]
HSF1: Ser307 [HPRD, PhosphoSite, phosphoELM]
LCK: Ser59 [HPRD, PhosphoSite, phosphoELM]
LIFR: Ser1044 [HPRD, PhosphoSite, phosphoELM]
[this protein]: Ser196 [HPRD, KEA, phosphoELM; PMID 1319925]
MAPK6: Ser189 [HPRD, KEA, PhosphoSite, phosphoELM; PMID 8662649]
MAPKAPK2: Thr25 [HPRD, PhosphoSite, phosphoELM]; Thr222 [HPRD, PhosphoSite, phosphoELM]; Ser272 [HPRD, PhosphoSite, phosphoELM]; Thr334 [HPRD, PhosphoSite, phosphoELM]
MAPKAPK5: Thr182 [REACH, SIGNOR; PMID 20734105]
MEF2C: Ser397 [HPRD, phosphoELM]
MYB: Ser653 [HPRD, PhosphoSite, phosphoELM]
MYLK: Ser16 [phosphoELM]
NR3C1: Ser226 [HPRD, PhosphoSite, phosphoELM]
PLA2G4A: Ser505 [HPRD, PhosphoSite, phosphoELM]
PPARA: Ser12 [HPRD, PhosphoSite, phosphoELM]; Ser21 [HPRD, PhosphoSite, phosphoELM]
RCAN1: Ser167 [HPRD, PhosphoSite, phosphoELM]
RPS6KA1: Thr368 [HPRD, PhosphoSite, phosphoELM]; Ser372 [HPRD, PhosphoSite, phosphoELM]
RXRA: Thr82 [HPRD, PhosphoSite, phosphoELM]; Ser260 [HPRD, PhosphoSite, phosphoELM]
SNTA1: Ser193 [HPRD, PhosphoSite, phosphoELM]; Ser201 [HPRD, PhosphoSite, phosphoELM]
STMN1: Ser25 [HPRD, PhosphoSite, phosphoELM]; Ser38 [HPRD, PhosphoSite, phosphoELM]
STMN2: Ser62 [HPRD, PhosphoSite, phosphoELM]; Ser73 [HPRD, PhosphoSite, phosphoELM]
TCF3: Thr355 [HPRD, PhosphoSite, phosphoELM]
TP53: Thr55 [HPRD, PhosphoSite, phosphoELM]

Enzyme: MAPK4
Protein name: Mitogen-activated protein kinase 4